Caption: The left panel depicts sterol activated SCAP (SREBP Cleavage Activating Protein) mediated transport of SREBP (Sterol Regulatory Element Binding Protein) from ER (endoplasmic reticulum) to the Golgi Apparatus where two site specific proteases S1P (site-1-protease) and S2P (site-2-protease) stimulate the release of N-terminal bHLH domain from the membrane. The bHLH domain upon being directed to the nucleus bind to the sterol response element (SRE) upstream of the target genes thereby stimulating transcription of genes involved in sterol biosynthesis. Abundance of sterol moieties inhibits this process. The right panel shows the role of isoforms SREBP-2 and SREBP-1c in regulating the fatty acid biosynthetic pathway and cholesterologenesis respectively when expressed at normal cellular levels. Expression at levels higher than normal allows both the isoforms to govern activation of all the enzymes involved in both fatty acid biosynthesis as well as in synthesis of cholesterol. Glycerol-3-Phosphate Acyltransferase (GPAT); 7-Dehydrocholesterol Reductase (DHCR).
Paper: Epidermal Lipids: Key Mediators of Atopic Dermatitis Pathogenesis. Nilika Bhattacharya, et al. Trends Mol Med. ;25(6):551-562. PMC6698381, F4
Pathway figure: SREBP mediated regulation of genes involved in synthesis of cholesterol, fatty acids and triglycerides
